Type: microRNA
Organism: Homo sapiens

Targets:
[this microRNA] down-regulates the quantity of PPARG by post transcriptional regulation (indirect). PMID 26344767

Regulator: miR-27a
Identifier: URS0000233054_9606